Organism: Homo sapiens

Subunits
Fanconi anemia-associated protein of 100 kDa (FAAP100, UniProt Q0VG06). Plays a role in Fanconi anemia-associated DNA damage response network. Regulates FANCD2 monoubiquitination and the stability of the FA core complex. Induces chromosomal instability as well as hypersensitivity to DNA cross-linking agents, when repressed.
Fanconi anemia group A protein (FANCA, UniProt O15360). DNA repair protein that may operate in a postreplication repair or a cell cycle checkpoint function. May be involved in interstrand DNA cross-link repair and in the maintenance of normal chromosome stability.
Fanconi anemia group B protein (FANCB, UniProt Q8NB91). DNA repair protein required for FANCD2 ubiquitination.
Fanconi anemia group C protein (FANCC, UniProt Q00597). DNA repair protein that may operate in a postreplication repair or a cell cycle checkpoint function. May be implicated in interstrand DNA cross-link repair and in the maintenance of normal chromosome stability. Upon IFNG induction, may facilitate STAT1 activation by recruiting STAT1 to IFNGR1.
Fanconi anemia group E protein (FANCE, UniProt Q9HB96). As part of the Fanconi anemia (FA) complex functions in DNA cross-links repair. Required for the nuclear accumulation of FANCC and provides a critical bridge between the FA complex and FANCD2.
Fanconi anemia group F protein (FANCF, UniProt Q9NPI8). DNA repair protein that may operate in a postreplication repair or a cell cycle checkpoint function. May be implicated in interstrand DNA cross-link repair and in the maintenance of normal chromosome stability (By similarity).
Fanconi anemia group G protein (FANCG, UniProt O15287). DNA repair protein that may operate in a postreplication repair or a cell cycle checkpoint function. May be implicated in interstrand DNA cross-link repair and in the maintenance of normal chromosome stability. Candidate tumor suppressor gene.
E3 ubiquitin-protein ligase FANCL (FANCL, UniProt Q9NW38), EC 6.3.2.-. Ubiquitin ligase protein that mediates ubiquitination of FANCD2, a key step in the DNA damage pathway. May be required for proper primordial germ cell proliferation in the embryonic stage, whereas it is probably not needed for spermatogonial proliferation after birth
RecQ-mediated genome instability protein 1 (RMI1, UniProt Q9H9A7). Essential component of the RMI complex, a complex that plays an important role in the processing of homologous recombination intermediates to limit DNA crossover formation in cells. Promotes TOP3A binding to double Holliday junctions (DHJ) and hence stimulates TOP3A-mediated dissolution. Required for BLM phosphorylation during mitosis. Within the BLM complex, required for BLM and TOP3A stability.

Enzyme or complex: FA core complex 2 (Fanconi anemia core complex 2)